Curated chemical-gene interactions, Comparative Toxicogenomics Database
Organism: organism not stated

The compound results in decreased activity of protein:
- NR3C1 (PMID 19255438)

Interactions in context:
- FLT4 protein results in decreased susceptibility to the compound (PMID 21217783)
- the compound inhibits the reaction [MAP2K1 protein results in increased phosphorylation of MAPK1 protein] (PMID 21217783)
- the compound inhibits the reaction [MAP2K1 protein results in increased phosphorylation of MAPK3 protein] (PMID 21217783)
- MAP2K1 protein results in decreased susceptibility to the compound (PMID 21217783)

Compound: Ciclopirox (MeSH D000077768)
